Organism: Escherichia coli K-12 MG1655
Source: RegulonDB 14.5
Location: 3442618-3448149, reverse strand
Promoter sequences: the transcription start is the capital letter

Genes in order:
1. rplN (b3310): 50S ribosomal subunit protein L14
2. rplX (b3309): 50S ribosomal subunit protein L24
3. rplE (b3308): 50S ribosomal subunit protein L5
4. rpsN (b3307): 30S ribosomal subunit protein S14
5. rpsH (b3306): 30S ribosomal subunit protein S8
6. rplF (b3305): 50S ribosomal subunit protein L6
7. rplR (b3304): 50S ribosomal subunit protein L18
8. rpsE (b3303): 30S ribosomal subunit protein S5
9. rpmD (b3302): 50S ribosomal subunit protein L30
10. rplO (b3301): 50S ribosomal subunit protein L15
11. secY (b3300): Sec translocon subunit SecY
12. rpmJ (b3299): 50S ribosomal subunit protein L36

Transcription units:
- rplN, rplX, rplE, rpsN, rpsH, rplF, rplR, rpsE, rpmD, rplO, secY, rpmJ, from promoter rplNp, start -73 from rplN, sequence ctcagaaatgagccgtttattttttctacccatatccttgaagcggtgttataatgccgcGccctcgatatggggattttt; repressed by DksA-ppGpp, RpsH. Weak evidence, PMID 6222285.

Operon: rplNXE-rpsNH-rplFR-rpsE-rpmD-rplO-secY-rpmJ
